iMM1415: Aminosugar Metabolism
Organism: Mus musculus
24 reactions and 22 genes.

1. N-acetylgalactosamine kinase, EC 2.7.1.162, 2.7.1.157
   N-Acetyl-D-galactosamine + ATP C10H12N5O13P3 → N-Acetyl-D-galactosamine 1-phosphate + ADP C10H12N5O10P2 + H+  (cytosol)

2. UDP-N-acetylgalactosamine diphosphorylase, EC 2.7.7.83
   N-Acetyl-D-galactosamine 1-phosphate + H+ + UTP C9H11N2O15P3 → Diphosphate + UDP-N-acetyl-D-galactosamine  (cytosol)

3. UDP-N-acetylglucosamine 4-epimerase, EC 5.1.3.7, 5.1.3.2
   UDP-N-acetyl-D-glucosamine ⇌ UDP-N-acetyl-D-galactosamine  (cytosol)
   Genes: Gale or Gale

4. N-acetylgalactosamine kinase (ITP)
   N-Acetyl-D-galactosamine + ITP C10H11N4O14P3 → N-Acetyl-D-galactosamine 1-phosphate + H+ + IDP C10H11N4O11P2  (cytosol)

5. N-Acetylneuraminate 9-phosphate pyruvate-lyase (pyruvate-phosphorylating)
   H2O + D-Mannose 6-phosphate + Phosphoenolpyruvate → 2-keto-3-deoxy-D-glycero-D-galactononic acid 9-phosphate + Phosphate  (cytosol)
   Genes: Nans

6. 2-keto-3deoxy-D-glycero-D-galactononic acid phosphohydrolase
   H2O + 2-keto-3-deoxy-D-glycero-D-galactononic acid 9-phosphate → 2-keto-3-deoxy-D-glycero-D-galactononic acid + Phosphate  (cytosol)

7. CHTNASE
   Chtn c + 2 H2O → 3 N-Acetyl-D-glucosamine  (cytosol)
   Genes: Chia1 or Mansc1 or Chit1

8. N-acetylglucosamine 2-epimerase, EC 5.1.3.8
   N-Acetyl-D-glucosamine ⇌ N-Acetyl-D-mannosamine  (cytosol)
   Genes: Renbp

9. N-Acetylneuraminate lyase, EC 4.1.3.3
   N-Acetylneuraminate ⇌ N-Acetyl-D-mannosamine + Pyruvate  (cytosol)

10. N-acetyl-D-mannosamine kinase, EC 2.7.1.60
   N-Acetyl-D-mannosamine + ATP C10H12N5O13P3 → N-Acetyl-D-mannosamine 6-phosphate + ADP C10H12N5O10P2 + H+  (cytosol)
   Genes: Gne or Nagk

11. N-Acetylneuraminate 9-phosphate pyruvate-lyase (pyruvate-phosphorylating), EC 2.5.1.57
   N-Acetyl-D-mannosamine 6-phosphate + H2O + Phosphoenolpyruvate → N-Acetylneuraminate 9-phosphate + Phosphate  (cytosol)
   Genes: Nans

12. N-Acetylneuraminate 9-phosphate phosphohydrolase, EC 3.1.3.29
   N-Acetylneuraminate 9-phosphate + H2O → N-Acetylneuraminate + Phosphate  (cytosol)

13. CTP:N-acylneuraminate cytidylyltransferase, EC 2.7.7.43
   N-Acetylneuraminate + CTP C9H12N3O14P3 → CMP-N-acetylneuraminate + Diphosphate  (cytosol)
   Genes: Cmas

14. N-acetylglucosamine kinase, EC 2.7.1.59
   N-Acetyl-D-glucosamine + ATP C10H12N5O13P3 → N-Acetyl-D-glucosamine 6-phosphate + ADP C10H12N5O10P2 + H+  (cytosol)
   Genes: Nagk

15. Phosphoacetylglucosamine mutase, EC 5.4.2.3
   N-Acetyl-D-glucosamine 6-phosphate ⇌ N-Acetyl-D-glucosamine 1-phosphate  (cytosol)
   Genes: Pgm3

16. UDP-N-acetylglucosamine diphosphorylase, EC 2.7.7.23
   N-Acetyl-D-glucosamine 1-phosphate + H+ + UTP C9H11N2O15P3 → Diphosphate + UDP-N-acetyl-D-glucosamine  (cytosol)
   Genes: Uap1

17. UDP-N-acetyl-D-glucosamine 2-epimerase (Hydrolysis), EC 5.1.3.7, 5.1.3.14, 3.2.1.183
   H2O + UDP-N-acetyl-D-glucosamine → N-Acetyl-D-mannosamine + H+ + UDP C9H11N2O12P2  (cytosol)
   Genes: Gne

18. N-acetylglucosamine-6-phosphate deacetylase, EC 3.5.1.25
   N-Acetyl-D-glucosamine 6-phosphate + H2O → Acetate + D-Glucosamine 6-phosphate  (cytosol)
   Genes: Amdhd2

19. N acetylglucosamine 6 phosphate synthase, EC 2.3.1.4
   Acetyl-CoA + D-Glucosamine 6-phosphate → N-Acetyl-D-glucosamine 6-phosphate + Coenzyme A + H+  (cytosol)
   Genes: Gnpnat1

20. Glucosamine-6-phosphate deaminase, EC 3.5.99.6
   D-Glucosamine 6-phosphate + H2O → D-Fructose 6-phosphate + Ammonium  (cytosol)
   Genes: Gnpda2 or Gnpda1

21. Glutamine-fructose-6-phosphate transaminase, EC 2.6.1.16
   D-Fructose 6-phosphate + L-Glutamine → D-Glucosamine 6-phosphate + L-Glutamate  (cytosol)
   Genes: Gfpt1 or Gfpt2

22. Chitinase, extracellular
   Chtn c + 2 H2O → 3 N-Acetyl-D-glucosamine  (extracellular space)
   Genes: Chia1

23. CMP sialic acid synthase, nuclear, EC 2.7.7.43
   N-Acetylneuraminate + CTP C9H12N3O14P3 → CMP-N-acetylneuraminate + Diphosphate  (nucleus)
   Genes: Cmas

24. Hexokinase (D-glucosamine:ATP), EC 2.7.1.1, 2.7.1.8
   ATP C10H12N5O13P3 + D-Glucosamine → ADP C10H12N5O10P2 + D-Glucosamine 6-phosphate + H+  (cytosol)
   Genes: Gck or Hk2 or Hk1 or Gck or Hkdc1 or Hk1 or Gck or Hk1 or Hk1 or Hk3 or Hk1